# Idh1 (isocitrate dehydrogenase 1 (NADP+), soluble)

Organism: Mus musculus
Source: PhosphoSitePlus regulatory sites

Modified sites with a known effect (1):
- K233 acetylation: IFQEIYDkKYKSQFE | domain Iso_dh | function: enzymatic activity, induced | process: cell growth, inhibited | note: HDAC6-mediated deacetylation inhibits IDH1 enzymatic activity and promotes the proliferation of HSPCs | PMID 37642636

Protein type: Carbohydrate Metabolism - citrate (TCA) cycle; EC 1.1.1.42; Other Amino Acids Metabolism - glutathione; Oxidoreductase
UniProt: O88844
